Compound: N-Benzoyl-4-methoxyanthranilate
KEGG compound C04208

Properties:
Formula: C15H13NO4
Exact mass: 271.0845
Mol weight: 271.268

Reactions:
S-Adenosyl-L-methionine + N-Benzoyl-4-hydroxyanthranilate <=> S-Adenosyl-L-homocysteine + N-Benzoyl-4-methoxyanthranilate (R04421, EC 2.1.1.105)

Cross-references:
PubChem: 6881
ChEBI: 28609 36564
3DMET: B00692
NIKKAJI: J454.230D
